AtMYB103 regulon
Arabidopsis thaliana, AGRIS AtRegNet

Regulator gene: AT1G63910, myb domain protein 103

Targets (2):
- 4CL1 (AT1G51680), 4-coumarate:CoA ligase 1: direct, Taylor-Teeples et al. 2014, PMID 25533953
- HCT (AT5G48930), hydroxycinnamoyl-CoA shikimate/quinate hydroxycinnamoyl transferase: direct, Taylor-Teeples et al. 2014, PMID 25533953
